Reactions with no subsystem in Ogataea polymorpha (part 5 of 8)
Subsystem of hanpo-GEM, a genome-scale metabolic model of Ogataea polymorpha. It holds 1245 reactions and 360 genes.

reaction | equation | compartment | EC | gene rule | PMID
t_0169: PC (1-18:1, 2-18:1) diacylglycerol (1-18:1, 2-18:1) acyltransferase, endoplasmic reticulum membrane | diglyceride (1-18:1, 2-18:1) + phosphatidylcholine (1-18:1, 2-18:1) ⇌ triglyceride (1-18:1, 2-18:1, 3-18:1) + 1-acylglycerophosphocholine (18:1) | endoplasmic reticulum membrane | - | Hanpo2_86309 | -
t_0203: PE (1-18:1, 2-18:1) diacylglycerol (1-18:1, 2-18:1) acyltransferase, endoplasmic reticulum membrane | diglyceride (1-18:1, 2-18:1) + phosphatidylethanolamine (1-18:1, 2-18:1) ⇌ triglyceride (1-18:1, 2-18:1, 3-18:1) + 1-acylglycerophosphoethanolamine (18:1) | endoplasmic reticulum membrane | - | Hanpo2_86309 | -
t_0676: triglyceride (1-18:1, 2-18:1, 3-18:1) [endoplasmic reticulum membrane] SLIME rxn | triglyceride (1-18:1, 2-18:1, 3-18:1) [endoplasmic reticulum membrane] → 0.88543 triglyceride backbone [cytoplasm] + 0.84738 C18:1 chain [cytoplasm] | several | - | - | -
t_0204: PE (1-18:1, 2-18:2) diacylglycerol (1-18:1, 2-18:1) acyltransferase, endoplasmic reticulum membrane | phosphatidylethanolamine (1-18:1, 2-18:2) + diglyceride (1-18:1, 2-18:1) ⇌ triglyceride (1-18:1, 2-18:1, 3-18:2) + 1-acylglycerophosphoethanolamine (18:1) | endoplasmic reticulum membrane | - | Hanpo2_86309 | -
t_0168: PC (1-16:0, 2-18:2) diacylglycerol (1-18:1, 2-18:1) acyltransferase, endoplasmic reticulum membrane | phosphatidylcholine (1-16:0, 2-18:2) + diglyceride (1-18:1, 2-18:1) ⇌ triglyceride (1-18:1, 2-18:1, 3-18:2) + 1-acylglycerophosphocholine (16:0) | endoplasmic reticulum membrane | - | Hanpo2_86309 | -
t_0170: PC (1-18:1, 2-18:2) diacylglycerol (1-18:1, 2-18:1) acyltransferase, endoplasmic reticulum membrane | phosphatidylcholine (1-18:1, 2-18:2) + diglyceride (1-18:1, 2-18:1) ⇌ triglyceride (1-18:1, 2-18:1, 3-18:2) + 1-acylglycerophosphocholine (18:1) | endoplasmic reticulum membrane | - | Hanpo2_86309 | -
t_0202: PE (1-16:0, 2-18:2) diacylglycerol (1-18:1, 2-18:1) acyltransferase, endoplasmic reticulum membrane | phosphatidylethanolamine (1-16:0, 2-18:2) + diglyceride (1-18:1, 2-18:1) ⇌ triglyceride (1-18:1, 2-18:1, 3-18:2) + 1-acylglycerophosphoethanolamine (16:0) | endoplasmic reticulum membrane | - | Hanpo2_86309 | -
t_0638: TAG (1-18:1, 2-18:1, 3-18:2) transport, ER membrane-lipid particle | triglyceride (1-18:1, 2-18:1, 3-18:2) [endoplasmic reticulum membrane] ⇌ triglyceride (1-18:1, 2-18:1, 3-18:2) [lipid particle] | several | - | - | -
t_0386: TAG lipase (1-18:1, 2-18:1, 3-18:2), lipid particle | triglyceride (1-18:1, 2-18:1, 3-18:2) + H2O → linoleate + H+ + diglyceride (1-18:1, 2-18:1) | lipid particle | - | Hanpo2_16477 | -
t_0677: triglyceride (1-18:1, 2-18:1, 3-18:2) [endoplasmic reticulum membrane] SLIME rxn | triglyceride (1-18:1, 2-18:1, 3-18:2) [endoplasmic reticulum membrane] → 0.28044 C18:2 chain [cytoplasm] + 0.88341 triglyceride backbone [cytoplasm] + 0.56492 C18:1 chain [cytoplasm] | several | - | - | -
t_0205: PE (1-16:0, 2-18:1) diacylglycerol (1-18:1, 2-18:2) acyltransferase, endoplasmic reticulum membrane | diglyceride (1-18:1, 2-18:2) + phosphatidylethanolamine (1-16:0, 2-18:1) ⇌ triglyceride (1-18:1, 2-18:2, 3-18:1) + 1-acylglycerophosphoethanolamine (16:0) | endoplasmic reticulum membrane | - | Hanpo2_86309 | -
t_0171: PC (1-16:0, 2-18:1) diacylglycerol (1-18:1, 2-18:2) acyltransferase, endoplasmic reticulum membrane | diglyceride (1-18:1, 2-18:2) + phosphatidylcholine (1-16:0, 2-18:1) ⇌ triglyceride (1-18:1, 2-18:2, 3-18:1) + 1-acylglycerophosphocholine (16:0) | endoplasmic reticulum membrane | - | Hanpo2_86309 | -
t_0173: PC (1-18:1, 2-18:1) diacylglycerol (1-18:1, 2-18:2) acyltransferase, endoplasmic reticulum membrane | diglyceride (1-18:1, 2-18:2) + phosphatidylcholine (1-18:1, 2-18:1) ⇌ triglyceride (1-18:1, 2-18:2, 3-18:1) + 1-acylglycerophosphocholine (18:1) | endoplasmic reticulum membrane | - | Hanpo2_86309 | -
t_0207: PE (1-18:1, 2-18:1) diacylglycerol (1-18:1, 2-18:2) acyltransferase, endoplasmic reticulum membrane | diglyceride (1-18:1, 2-18:2) + phosphatidylethanolamine (1-18:1, 2-18:1) ⇌ triglyceride (1-18:1, 2-18:2, 3-18:1) + 1-acylglycerophosphoethanolamine (18:1) | endoplasmic reticulum membrane | - | Hanpo2_86309 | -
t_0639: TAG (1-18:1, 2-18:2, 3-18:1) transport, ER membrane-lipid particle | triglyceride (1-18:1, 2-18:2, 3-18:1) [endoplasmic reticulum membrane] ⇌ triglyceride (1-18:1, 2-18:2, 3-18:1) [lipid particle] | several | - | - | -
t_0387: TAG lipase (1-18:1, 2-18:2, 3-18:1), lipid particle | triglyceride (1-18:1, 2-18:2, 3-18:1) + H2O → diglyceride (1-18:1, 2-18:2) + H+ + oleate | lipid particle | - | Hanpo2_16477 | -
t_0412: DAG lipase (1-18:1, 2-18:2), lipid particle | diglyceride (1-18:1, 2-18:2) + H2O → linoleate + H+ + 1-monoglyceride (18:1) | lipid particle | - | Hanpo2_41426 | -
t_0508: diglyceride (1-18:1, 2-18:2) transport, ER membrane-lipid particle | diglyceride (1-18:1, 2-18:2) [endoplasmic reticulum membrane] ⇌ diglyceride (1-18:1, 2-18:2) [lipid particle] | several | - | - | -
t_0678: triglyceride (1-18:1, 2-18:2, 3-18:1) [endoplasmic reticulum membrane] SLIME rxn | triglyceride (1-18:1, 2-18:2, 3-18:1) [endoplasmic reticulum membrane] → 0.28044 C18:2 chain [cytoplasm] + 0.88341 triglyceride backbone [cytoplasm] + 0.56492 C18:1 chain [cytoplasm] | several | - | - | -
t_0208: PE (1-18:1, 2-18:2) diacylglycerol (1-18:1, 2-18:2) acyltransferase, endoplasmic reticulum membrane | diglyceride (1-18:1, 2-18:2) + phosphatidylethanolamine (1-18:1, 2-18:2) ⇌ triglyceride (1-18:1, 2-18:2, 3-18:2) + 1-acylglycerophosphoethanolamine (18:1) | endoplasmic reticulum membrane | - | Hanpo2_86309 | -
t_0172: PC (1-16:0, 2-18:2) diacylglycerol (1-18:1, 2-18:2) acyltransferase, endoplasmic reticulum membrane | diglyceride (1-18:1, 2-18:2) + phosphatidylcholine (1-16:0, 2-18:2) ⇌ triglyceride (1-18:1, 2-18:2, 3-18:2) + 1-acylglycerophosphocholine (16:0) | endoplasmic reticulum membrane | - | Hanpo2_86309 | -
t_0174: PC (1-18:1, 2-18:2) diacylglycerol (1-18:1, 2-18:2) acyltransferase, endoplasmic reticulum membrane | diglyceride (1-18:1, 2-18:2) + phosphatidylcholine (1-18:1, 2-18:2) ⇌ triglyceride (1-18:1, 2-18:2, 3-18:2) + 1-acylglycerophosphocholine (18:1) | endoplasmic reticulum membrane | - | Hanpo2_86309 | -
t_0206: PE (1-16:0, 2-18:2) diacylglycerol (1-18:1, 2-18:2) acyltransferase, endoplasmic reticulum membrane | diglyceride (1-18:1, 2-18:2) + phosphatidylethanolamine (1-16:0, 2-18:2) ⇌ triglyceride (1-18:1, 2-18:2, 3-18:2) + 1-acylglycerophosphoethanolamine (16:0) | endoplasmic reticulum membrane | - | Hanpo2_86309 | -
t_0640: TAG (1-18:1, 2-18:2, 3-18:2) transport, ER membrane-lipid particle | triglyceride (1-18:1, 2-18:2, 3-18:2) [endoplasmic reticulum membrane] ⇌ triglyceride (1-18:1, 2-18:2, 3-18:2) [lipid particle] | several | - | - | -
t_0388: TAG lipase (1-18:1, 2-18:2, 3-18:2), lipid particle | triglyceride (1-18:1, 2-18:2, 3-18:2) + H2O → linoleate + diglyceride (1-18:1, 2-18:2) + H+ | lipid particle | - | Hanpo2_16477 | -
t_0679: triglyceride (1-18:1, 2-18:2, 3-18:2) [endoplasmic reticulum membrane] SLIME rxn | triglyceride (1-18:1, 2-18:2, 3-18:2) [endoplasmic reticulum membrane] → 0.56088 C18:2 chain [cytoplasm] + 0.88139 triglyceride backbone [cytoplasm] + 0.28246 C18:1 chain [cytoplasm] | several | - | - | -
r_3750: 1-acylglycerophosphocholine (18:1) transport, ER membrane-lipid particle | 1-acylglycerophosphocholine (18:1) [endoplasmic reticulum membrane] ⇌ 1-acylglycerophosphocholine (18:1) [lipid particle] | several | - | - | -
t_0140: LPC phospholipase B (18:1), endoplasmic reticulum membrane | H2O + 1-acylglycerophosphocholine (18:1) → H+ + oleate + sn-glycero-3-phosphocholine | endoplasmic reticulum membrane | - | Hanpo2_102080 | -
t_0397: fatty-acid--CoA ligase (oleate), endoplasmic reticulum membrane | CoA + ATP + oleate ⇌ oleoyl-CoA + AMP + diphosphate | endoplasmic reticulum membrane | - | Hanpo2_15190 | -
t_0072: 1-acyl-sn-glycerol-3-phosphate acyltransferase (1-16:0, 2-18:1), endoplasmic reticulum membrane | oleoyl-CoA + 1-acyl-sn-glycerol 3-phosphate (16:0) → CoA + phosphatidate (1-16:0, 2-18:1) | endoplasmic reticulum membrane | - | Hanpo2_16181 | -
r_3763: phosphatidate (1-16:0, 2-18:1) transport, ER membrane-mitochondrial membrane | phosphatidate (1-16:0, 2-18:1) [endoplasmic reticulum membrane] ⇌ phosphatidate (1-16:0, 2-18:1) [mitochondrial membrane] | several | - | - | -
r_2444: CDP-diacylglycerol synthase (1-16:0, 2-18:1), mitochondrial membrane | CTP + H+ + phosphatidate (1-16:0, 2-18:1) ⇌ diphosphate + CDP-diacylglycerol (1-16:0, 2-18:1) | mitochondrial membrane | - | Hanpo2_80848 | -
r_2540: phosphatidylglycerolphosphate synthase (1-16:0, 2-18:1), mitochondrial membrane | CDP-diacylglycerol (1-16:0, 2-18:1) + glycerol 3-phosphate → H+ + CMP + 3-(3-sn-phosphatidyl)-sn-glycerol 1-phosphate (1-16:0, 2-18:1) | mitochondrial membrane | - | Hanpo2_49985 | -
r_3801: phosphatidate (1-16:0, 2-18:1) transport, ER membrane-Golgi membrane | phosphatidate (1-16:0, 2-18:1) [endoplasmic reticulum membrane] ⇌ phosphatidate (1-16:0, 2-18:1) [Golgi membrane] | several | - | - | -
r_3833: phosphatidate (1-16:0, 2-18:1) transport, ER membrane-vacuolar membrane | phosphatidate (1-16:0, 2-18:1) [endoplasmic reticulum membrane] ⇌ phosphatidate (1-16:0, 2-18:1) [vacuolar membrane] | several | - | - | -
r_2353: PA phosphatase (1-16:0, 2-18:1), vacuolar membrane | H2O + phosphatidate (1-16:0, 2-18:1) → phosphate + diglyceride (1-16:0, 2-18:1) | vacuolar membrane | - | Hanpo2_103253 | -
t_0521: diglyceride (1-16:0, 2-18:1) transport, ER membrane-vacuolar membrane | diglyceride (1-16:0, 2-18:1) [endoplasmic reticulum membrane] ⇌ diglyceride (1-16:0, 2-18:1) [vacuolar membrane] | several | - | - | -
t_0084: CDP-diacylglycerol synthase (1-16:0, 2-18:1), endoplasmic reticulum membrane | H+ + phosphatidate (1-16:0, 2-18:1) + CTP ⇌ diphosphate + CDP-diacylglycerol (1-16:0, 2-18:1) | endoplasmic reticulum membrane | - | Hanpo2_80848 | -
t_0147: PA phosphatase (1-16:0, 2-18:1), endoplasmic reticulum membrane | H2O + phosphatidate (1-16:0, 2-18:1) → phosphate + diglyceride (1-16:0, 2-18:1) | endoplasmic reticulum membrane | - | Hanpo2_90368 | -
t_0096: cholinephosphotransferase (1-16:0, 2-18:1), endoplasmic reticulum membrane | diglyceride (1-16:0, 2-18:1) + CDP-choline → H+ + CMP + phosphatidylcholine (1-16:0, 2-18:1) | endoplasmic reticulum membrane | - | Hanpo2_15199 | -
t_0175: PC phospholipase B (1-16:0, 2-18:1), endoplasmic reticulum membrane | H2O + phosphatidylcholine (1-16:0, 2-18:1) → H+ + oleate + 1-acylglycerophosphocholine (16:0) | endoplasmic reticulum membrane | - | Hanpo2_102080 | -
t_0682: oleate [endoplasmic reticulum membrane] SLIME rxn | oleate [endoplasmic reticulum membrane] → 0.28347 fatty acid backbone [cytoplasm] + 0.28246 C18:1 chain [cytoplasm] | several | - | - | -
t_0138: LPC phospholipase B (16:0), endoplasmic reticulum membrane | H2O + 1-acylglycerophosphocholine (16:0) → H+ + palmitate + sn-glycero-3-phosphocholine | endoplasmic reticulum membrane | - | Hanpo2_102080 | -
t_0395: fatty-acid--CoA ligase (palmitate), endoplasmic reticulum membrane | CoA + ATP + palmitate ⇌ palmitoyl-CoA + AMP + diphosphate | endoplasmic reticulum membrane | - | Hanpo2_15190 | -
r_3517: palmitoyl-CoA transport, cytoplasm-ER membrane | palmitoyl-CoA [cytoplasm] ⇌ palmitoyl-CoA [endoplasmic reticulum membrane] | several | - | - | -
t_0126: dihydroxyacetone phosphate acyltransferase (16:0), endoplasmic reticulum membrane | palmitoyl-CoA + dihydroxyacetone phosphate → CoA + acylglycerone phosphate (16:0) | endoplasmic reticulum membrane | - | Hanpo2_16530 | -
t_0135: glycerol-3-phosphate acyltransferase (16:0), endoplasmic reticulum membrane | palmitoyl-CoA + glycerol 3-phosphate → CoA + 1-acyl-sn-glycerol 3-phosphate (16:0) | endoplasmic reticulum membrane | - | Hanpo2_16530 | -
t_0073: 1-acyl-sn-glycerol-3-phosphate acyltransferase (1-16:0, 2-18:2), endoplasmic reticulum membrane | linoleoyl-CoA + 1-acyl-sn-glycerol 3-phosphate (16:0) → phosphatidate (1-16:0, 2-18:2) + CoA | endoplasmic reticulum membrane | - | Hanpo2_16181 | -
t_0085: CDP-diacylglycerol synthase (1-16:0, 2-18:2), endoplasmic reticulum membrane | phosphatidate (1-16:0, 2-18:2) + H+ + CTP ⇌ CDP-diacylglycerol (1-16:0, 2-18:2) + diphosphate | endoplasmic reticulum membrane | - | Hanpo2_80848 | -
t_0148: PA phosphatase (1-16:0, 2-18:2), endoplasmic reticulum membrane | phosphatidate (1-16:0, 2-18:2) + H2O → diglyceride (1-16:0, 2-18:2) + phosphate | endoplasmic reticulum membrane | - | Hanpo2_90368 | -
t_0097: cholinephosphotransferase (1-16:0, 2-18:2), endoplasmic reticulum membrane | diglyceride (1-16:0, 2-18:2) + CDP-choline → phosphatidylcholine (1-16:0, 2-18:2) + H+ + CMP | endoplasmic reticulum membrane | - | Hanpo2_15199 | -
t_0176: PC phospholipase B (1-16:0, 2-18:2), endoplasmic reticulum membrane | phosphatidylcholine (1-16:0, 2-18:2) + H2O → linoleate + H+ + 1-acylglycerophosphocholine (16:0) | endoplasmic reticulum membrane | - | Hanpo2_102080 | -
t_0398: fatty-acid--CoA ligase (linoleate), endoplasmic reticulum membrane | linoleate + CoA + ATP ⇌ linoleoyl-CoA + AMP + diphosphate | endoplasmic reticulum membrane | - | Hanpo2_15190 | -
t_0075: 1-acyl-sn-glycerol-3-phosphate acyltransferase (1-18:0, 2-18:2), endoplasmic reticulum membrane | linoleoyl-CoA + 1-acyl-sn-glycerol 3-phosphate (18:0) → phosphatidate (1-18:0, 2-18:2) + CoA | endoplasmic reticulum membrane | - | Hanpo2_16181 | -
t_0087: CDP-diacylglycerol synthase (1-18:0, 2-18:2), endoplasmic reticulum membrane | phosphatidate (1-18:0, 2-18:2) + H+ + CTP ⇌ CDP-diacylglycerol (1-18:0, 2-18:2) + diphosphate | endoplasmic reticulum membrane | - | Hanpo2_80848 | -
t_0150: PA phosphatase (1-18:0, 2-18:2), endoplasmic reticulum membrane | phosphatidate (1-18:0, 2-18:2) + H2O → diglyceride (1-18:0, 2-18:2) + phosphate | endoplasmic reticulum membrane | - | Hanpo2_90368 | -
t_0099: cholinephosphotransferase (1-18:0, 2-18:2), endoplasmic reticulum membrane | diglyceride (1-18:0, 2-18:2) + CDP-choline → phosphatidylcholine (1-18:0, 2-18:2) + H+ + CMP | endoplasmic reticulum membrane | - | Hanpo2_15199 | -
t_0178: PC phospholipase B (1-18:0, 2-18:2), endoplasmic reticulum membrane | phosphatidylcholine (1-18:0, 2-18:2) + H2O → linoleate + H+ + 1-acylglycerophosphocholine (18:0) | endoplasmic reticulum membrane | - | Hanpo2_102080 | -
t_0683: linoleate [endoplasmic reticulum membrane] SLIME rxn | linoleate [endoplasmic reticulum membrane] → 0.28044 C18:2 chain [cytoplasm] + 0.28145 fatty acid backbone [cytoplasm] | several | - | - | -
r_3749: 1-acylglycerophosphocholine (18:0) transport, ER membrane-lipid particle | 1-acylglycerophosphocholine (18:0) [endoplasmic reticulum membrane] ⇌ 1-acylglycerophosphocholine (18:0) [lipid particle] | several | - | - | -
t_0139: LPC phospholipase B (18:0), endoplasmic reticulum membrane | H2O + 1-acylglycerophosphocholine (18:0) → H+ + stearate + sn-glycero-3-phosphocholine | endoplasmic reticulum membrane | - | Hanpo2_102080 | -
t_0396: fatty-acid--CoA ligase (stearate), endoplasmic reticulum membrane | CoA + ATP + stearate ⇌ stearoyl-CoA + AMP + diphosphate | endoplasmic reticulum membrane | - | Hanpo2_15190 | -
r_3519: stearoyl-CoA transport, cytoplasm-ER membrane | stearoyl-CoA [cytoplasm] ⇌ stearoyl-CoA [endoplasmic reticulum membrane] | several | - | - | -
t_0127: dihydroxyacetone phosphate acyltransferase (18:0), endoplasmic reticulum membrane | stearoyl-CoA + dihydroxyacetone phosphate → CoA + acylglycerone phosphate (18:0) | endoplasmic reticulum membrane | - | Hanpo2_16530 | -
t_0136: glycerol-3-phosphate acyltransferase (18:0), endoplasmic reticulum membrane | stearoyl-CoA + glycerol 3-phosphate → CoA + 1-acyl-sn-glycerol 3-phosphate (18:0) | endoplasmic reticulum membrane | - | Hanpo2_16530 | -
t_0074: 1-acyl-sn-glycerol-3-phosphate acyltransferase (1-18:0, 2-18:1), endoplasmic reticulum membrane | oleoyl-CoA + 1-acyl-sn-glycerol 3-phosphate (18:0) → CoA + phosphatidate (1-18:0, 2-18:1) | endoplasmic reticulum membrane | - | Hanpo2_16181 | -
r_3803: phosphatidate (1-18:0, 2-18:1) transport, ER membrane-Golgi membrane | phosphatidate (1-18:0, 2-18:1) [endoplasmic reticulum membrane] ⇌ phosphatidate (1-18:0, 2-18:1) [Golgi membrane] | several | - | - | -
r_3835: phosphatidate (1-18:0, 2-18:1) transport, ER membrane-vacuolar membrane | phosphatidate (1-18:0, 2-18:1) [endoplasmic reticulum membrane] ⇌ phosphatidate (1-18:0, 2-18:1) [vacuolar membrane] | several | - | - | -
r_2357: PA phosphatase (1-18:0, 2-18:1), vacuolar membrane | H2O + phosphatidate (1-18:0, 2-18:1) → phosphate + diglyceride (1-18:0, 2-18:1) | vacuolar membrane | - | Hanpo2_103253 | -
t_0523: diglyceride (1-18:0, 2-18:1) transport, ER membrane-vacuolar membrane | diglyceride (1-18:0, 2-18:1) [endoplasmic reticulum membrane] ⇌ diglyceride (1-18:0, 2-18:1) [vacuolar membrane] | several | - | - | -
t_0086: CDP-diacylglycerol synthase (1-18:0, 2-18:1), endoplasmic reticulum membrane | H+ + phosphatidate (1-18:0, 2-18:1) + CTP ⇌ diphosphate + CDP-diacylglycerol (1-18:0, 2-18:1) | endoplasmic reticulum membrane | - | Hanpo2_80848 | -
t_0149: PA phosphatase (1-18:0, 2-18:1), endoplasmic reticulum membrane | H2O + phosphatidate (1-18:0, 2-18:1) → phosphate + diglyceride (1-18:0, 2-18:1) | endoplasmic reticulum membrane | - | Hanpo2_90368 | -
t_0098: cholinephosphotransferase (1-18:0, 2-18:1), endoplasmic reticulum membrane | diglyceride (1-18:0, 2-18:1) + CDP-choline → H+ + CMP + phosphatidylcholine (1-18:0, 2-18:1) | endoplasmic reticulum membrane | - | Hanpo2_15199 | -
r_3737: phosphatidylcholine (1-18:0, 2-18:1) transport, ER membrane-lipid particle | phosphatidylcholine (1-18:0, 2-18:1) [endoplasmic reticulum membrane] ⇌ phosphatidylcholine (1-18:0, 2-18:1) [lipid particle] | several | - | - | -
r_3322: PC phospholipase A2 (1-18:0, 2-18:1), lipid particle | H2O + phosphatidylcholine (1-18:0, 2-18:1) → H+ + oleate + 1-acylglycerophosphocholine (18:0) | lipid particle | - | Hanpo2_16477 | -
r_3787: phosphatidylcholine (1-18:0, 2-18:1) transport, ER membrane-mitochondrial membrane | phosphatidylcholine (1-18:0, 2-18:1) [endoplasmic reticulum membrane] ⇌ phosphatidylcholine (1-18:0, 2-18:1) [mitochondrial membrane] | several | - | - | -
r_3883: phosphatidylcholine (1-18:0, 2-18:1) transport, ER membrane-cell envelope | phosphatidylcholine (1-18:0, 2-18:1) [endoplasmic reticulum membrane] ⇌ phosphatidylcholine (1-18:0, 2-18:1) [cell envelope] | several | - | - | -
r_3040: PC phospholipase B (1-18:0, 2-18:1), cell envelope | H2O + phosphatidylcholine (1-18:0, 2-18:1) → H+ + 1-acylglycerophosphocholine (18:0) + oleate | cell envelope | - | Hanpo2_15456 | -
r_3044: LPC phospholipase B (18:0), cell envelope | H2O + 1-acylglycerophosphocholine (18:0) → H+ + sn-glycero-3-phosphocholine + stearate | cell envelope | - | Hanpo2_15456 | -
r_3110: PC phospholipase D (1-18:0, 2-18:1), cell envelope | H2O + phosphatidylcholine (1-18:0, 2-18:1) → choline + H+ + phosphatidate (1-18:0, 2-18:1) | cell envelope | - | Hanpo2_97364 | -
t_0541: phosphatidate (1-18:0, 2-18:1) transport, ER membrane-cell envelope | phosphatidate (1-18:0, 2-18:1) [endoplasmic reticulum membrane] ⇌ phosphatidate (1-18:0, 2-18:1) [cell envelope] | several | - | - | -
t_0177: PC phospholipase B (1-18:0, 2-18:1), endoplasmic reticulum membrane | H2O + phosphatidylcholine (1-18:0, 2-18:1) → H+ + oleate + 1-acylglycerophosphocholine (18:0) | endoplasmic reticulum membrane | - | Hanpo2_102080 | -
t_0664: phosphatidylcholine (1-18:0, 2-18:1) [endoplasmic reticulum membrane] SLIME rxn | phosphatidylcholine (1-18:0, 2-18:1) [endoplasmic reticulum membrane] → 0.77213 phosphatidylcholine backbone [cytoplasm] + 0.28448 C18:0 chain [cytoplasm] + 0.28246 C18:1 chain [cytoplasm] | several | - | - | -
t_0104: DAG kinase (1-18:0, 2-18:1), endoplasmic reticulum membrane | diglyceride (1-18:0, 2-18:1) + CTP → H+ + phosphatidate (1-18:0, 2-18:1) + CDP | endoplasmic reticulum membrane | - | Hanpo2_46610 | -
t_0553: phosphatidate (1-18:0, 2-18:1) transport, ER membrane-mitochondrial membrane | phosphatidate (1-18:0, 2-18:1) [endoplasmic reticulum membrane] ⇌ phosphatidate (1-18:0, 2-18:1) [mitochondrial membrane] | several | - | - | -
t_0092: CDP-diacylglycerol synthase (1-18:0, 2-18:1), mitochondrial membrane | phosphatidate (1-18:0, 2-18:1) + CTP + H+ ⇌ CDP-diacylglycerol (1-18:0, 2-18:1) + diphosphate | mitochondrial membrane | - | Hanpo2_80848 | -
t_0229: phosphatidylglycerolphosphate synthase (1-18:0, 2-18:1), mitochondrial membrane | CDP-diacylglycerol (1-18:0, 2-18:1) + glycerol 3-phosphate → 3-(3-sn-phosphatidyl)-sn-glycerol 1-phosphate (1-18:0, 2-18:1) + H+ + CMP | mitochondrial membrane | - | Hanpo2_49985 | -
t_0118: diacylglycerol acyltransferase (1-18:0, 2-18:1, 3-18:1), endoplasmic reticulum membrane | oleoyl-CoA + diglyceride (1-18:0, 2-18:1) → CoA + triglyceride (1-18:0, 2-18:1, 3-18:1) | endoplasmic reticulum membrane | - | Hanpo2_74573 | -
r_3712: TAG (1-18:0, 2-18:1, 3-18:1) transport, ER membrane-lipid particle | triglyceride (1-18:0, 2-18:1, 3-18:1) [endoplasmic reticulum membrane] ⇌ triglyceride (1-18:0, 2-18:1, 3-18:1) [lipid particle] | several | - | - | -
r_3291: TAG lipase (1-18:0, 2-18:1, 3-18:1), lipid particle | triglyceride (1-18:0, 2-18:1, 3-18:1) + H2O → H+ + oleate + diglyceride (1-18:0, 2-18:1) | lipid particle | - | Hanpo2_16477 | -
r_3302: DAG lipase (1-18:0, 2-18:1), lipid particle | diglyceride (1-18:0, 2-18:1) + H2O → H+ + oleate + 1-monoglyceride (18:0) | lipid particle | - | Hanpo2_41426 | -
t_0414: 1-monoglyceride (18:0) transport, ER membrane-lipid particle | 1-monoglyceride (18:0) [endoplasmic reticulum membrane] ⇌ 1-monoglyceride (18:0) [lipid particle] | several | - | - | -
t_0505: diglyceride (1-18:0, 2-18:1) transport, ER membrane-lipid particle | diglyceride (1-18:0, 2-18:1) [endoplasmic reticulum membrane] ⇌ diglyceride (1-18:0, 2-18:1) [lipid particle] | several | - | - | -
t_0672: triglyceride (1-18:0, 2-18:1, 3-18:1) [endoplasmic reticulum membrane] SLIME rxn | triglyceride (1-18:0, 2-18:1, 3-18:1) [endoplasmic reticulum membrane] → 0.88745 triglyceride backbone [cytoplasm] + 0.28448 C18:0 chain [cytoplasm] + 0.56492 C18:1 chain [cytoplasm] | several | - | - | -
t_0119: diacylglycerol acyltransferase (1-18:0, 2-18:1, 3-18:2), endoplasmic reticulum membrane | linoleoyl-CoA + diglyceride (1-18:0, 2-18:1) → triglyceride (1-18:0, 2-18:1, 3-18:2) + CoA | endoplasmic reticulum membrane | - | Hanpo2_74573 | -
t_0634: TAG (1-18:0, 2-18:1, 3-18:2) transport, ER membrane-lipid particle | triglyceride (1-18:0, 2-18:1, 3-18:2) [endoplasmic reticulum membrane] ⇌ triglyceride (1-18:0, 2-18:1, 3-18:2) [lipid particle] | several | - | - | -
t_0382: TAG lipase (1-18:0, 2-18:1, 3-18:2), lipid particle | triglyceride (1-18:0, 2-18:1, 3-18:2) + H2O → linoleate + H+ + diglyceride (1-18:0, 2-18:1) | lipid particle | - | Hanpo2_16477 | -
t_0673: triglyceride (1-18:0, 2-18:1, 3-18:2) [endoplasmic reticulum membrane] SLIME rxn | triglyceride (1-18:0, 2-18:1, 3-18:2) [endoplasmic reticulum membrane] → 0.28044 C18:2 chain [cytoplasm] + 0.88543 triglyceride backbone [cytoplasm] + 0.28448 C18:0 chain [cytoplasm] + 0.28246 C18:1 chain [cytoplasm] | several | - | - | -
t_0131: ethanolaminephosphotransferase (1-18:0, 2-18:1), endoplasmic reticulum membrane | diglyceride (1-18:0, 2-18:1) + CDP-ethanolamine → H+ + CMP + phosphatidylethanolamine (1-18:0, 2-18:1) | endoplasmic reticulum membrane | - | Hanpo2_15199 | -
r_3891: phosphatidylethanolamine (1-18:0, 2-18:1) transport, ER membrane-cell envelope | phosphatidylethanolamine (1-18:0, 2-18:1) [endoplasmic reticulum membrane] ⇌ phosphatidylethanolamine (1-18:0, 2-18:1) [cell envelope] | several | - | - | -
r_3052: PE phospholipase B (1-18:0, 2-18:1), cell envelope | H2O + phosphatidylethanolamine (1-18:0, 2-18:1) → H+ + oleate + 1-acylglycerophosphoethanolamine (18:0) | cell envelope | - | Hanpo2_15456 | -
r_3056: LPE phospholipase B (18:0), cell envelope | H2O + 1-acylglycerophosphoethanolamine (18:0) → H+ + stearate + sn-glycero-3-phosphoethanolamine | cell envelope | - | Hanpo2_15456 | -
t_0211: PE methyltransferase (1-18:0, 2-18:1), endoplasmic reticulum membrane | S-adenosyl-L-methionine + phosphatidylethanolamine (1-18:0, 2-18:1) → H+ + S-adenosyl-L-homocysteine + phosphatidyl-N-methylethanolamine (1-18:0, 2-18:1) | endoplasmic reticulum membrane | - | Hanpo2_78289 | -
t_0259: phosphatidyl-N-methylethanolamine methyltransferase (1-18:0, 2-18:1), endoplasmic reticulum membrane | S-adenosyl-L-methionine + phosphatidyl-N-methylethanolamine (1-18:0, 2-18:1) → H+ + S-adenosyl-L-homocysteine + phosphatidyl-N,N-dimethylethanolamine (1-18:0, 2-18:1) | endoplasmic reticulum membrane | - | Hanpo2_78289 | -
t_0253: phosphatidyl-N,N-dimethylethanolamine methyltransferase (1-18:0, 2-18:1), endoplasmic reticulum membrane | S-adenosyl-L-methionine + phosphatidyl-N,N-dimethylethanolamine (1-18:0, 2-18:1) → H+ + S-adenosyl-L-homocysteine + phosphatidylcholine (1-18:0, 2-18:1) | endoplasmic reticulum membrane | - | Hanpo2_78289 | -
t_0652: phosphatidylethanolamine (1-18:0, 2-18:1) [endoplasmic reticulum membrane] SLIME rxn | phosphatidylethanolamine (1-18:0, 2-18:1) [endoplasmic reticulum membrane] → 0.74605 phosphatidylethanolamine backbone [cytoplasm] + 0.28448 C18:0 chain [cytoplasm] + 0.28246 C18:1 chain [cytoplasm] | several | - | - | -
t_0517: diglyceride (1-18:0, 2-18:1) transport, ER membrane-mitochondrial membrane | diglyceride (1-18:0, 2-18:1) [endoplasmic reticulum membrane] ⇌ diglyceride (1-18:0, 2-18:1) [mitochondrial membrane] | several | - | - | -
t_0529: diglyceride (1-18:0, 2-18:1) transport, ER membrane-nucleus | diglyceride (1-18:0, 2-18:1) [endoplasmic reticulum membrane] ⇌ diglyceride (1-18:0, 2-18:1) [nucleus] | several | - | - | -
t_0535: diglyceride (1-18:0, 2-18:1) transport, ER membrane-cytoplasm | diglyceride (1-18:0, 2-18:1) [endoplasmic reticulum membrane] ⇌ diglyceride (1-18:0, 2-18:1) [cytoplasm] | several | - | - | -
t_0642: 1-acyl-sn-glycerol 3-phosphate (18:0) transport, ER membrane-vacuolar membrane | 1-acyl-sn-glycerol 3-phosphate (18:0) [endoplasmic reticulum membrane] ⇌ 1-acyl-sn-glycerol 3-phosphate (18:0) [vacuolar membrane] | several | - | - | -
r_3246: lysoPA phosphatase (18:0), vacuolar membrane | H2O + 1-acyl-sn-glycerol 3-phosphate (18:0) → phosphate + 1-monoglyceride (18:0) | vacuolar membrane | - | Hanpo2_103253 | -
t_0417: 1-monoglyceride (18:0) transport, ER membrane-vacuolar membrane | 1-monoglyceride (18:0) [endoplasmic reticulum membrane] ⇌ 1-monoglyceride (18:0) [vacuolar membrane] | several | - | - | -
t_0681: stearate [endoplasmic reticulum membrane] SLIME rxn | stearate [endoplasmic reticulum membrane] → 0.28549 fatty acid backbone [cytoplasm] + 0.28448 C18:0 chain [cytoplasm] | several | - | - | -
t_0572: phosphatidylcholine (1-18:0, 2-18:2) transport, ER membrane-cell envelope | phosphatidylcholine (1-18:0, 2-18:2) [endoplasmic reticulum membrane] ⇌ phosphatidylcholine (1-18:0, 2-18:2) [cell envelope] | several | - | - | -
t_0184: PC phospholipase B (1-18:0, 2-18:2), cell envelope | phosphatidylcholine (1-18:0, 2-18:2) + H2O → linoleate + H+ + 1-acylglycerophosphocholine (18:0) | cell envelope | - | Hanpo2_15456 | -
t_0190: PC phospholipase D (1-18:0, 2-18:2), cell envelope | phosphatidylcholine (1-18:0, 2-18:2) + H2O → phosphatidate (1-18:0, 2-18:2) + choline + H+ | cell envelope | - | Hanpo2_97364 | -
t_0542: phosphatidate (1-18:0, 2-18:2) transport, ER membrane-cell envelope | phosphatidate (1-18:0, 2-18:2) [endoplasmic reticulum membrane] ⇌ phosphatidate (1-18:0, 2-18:2) [cell envelope] | several | - | - | -
t_0578: phosphatidylcholine (1-18:0, 2-18:2) transport, ER membrane-lipid particle | phosphatidylcholine (1-18:0, 2-18:2) [endoplasmic reticulum membrane] ⇌ phosphatidylcholine (1-18:0, 2-18:2) [lipid particle] | several | - | - | -
t_0392: PC phospholipase A2 (1-18:0, 2-18:2), lipid particle | phosphatidylcholine (1-18:0, 2-18:2) + H2O → linoleate + H+ + 1-acylglycerophosphocholine (18:0) | lipid particle | - | Hanpo2_16477 | -
t_0584: phosphatidylcholine (1-18:0, 2-18:2) transport, ER membrane-mitochondrial membrane | phosphatidylcholine (1-18:0, 2-18:2) [endoplasmic reticulum membrane] ⇌ phosphatidylcholine (1-18:0, 2-18:2) [mitochondrial membrane] | several | - | - | -
t_0665: phosphatidylcholine (1-18:0, 2-18:2) [endoplasmic reticulum membrane] SLIME rxn | phosphatidylcholine (1-18:0, 2-18:2) [endoplasmic reticulum membrane] → 0.28044 C18:2 chain [cytoplasm] + 0.77011 phosphatidylcholine backbone [cytoplasm] + 0.28448 C18:0 chain [cytoplasm] | several | - | - | -
t_0105: DAG kinase (1-18:0, 2-18:2), endoplasmic reticulum membrane | diglyceride (1-18:0, 2-18:2) + CTP → phosphatidate (1-18:0, 2-18:2) + H+ + CDP | endoplasmic reticulum membrane | - | Hanpo2_46610 | -
t_0548: phosphatidate (1-18:0, 2-18:2) transport, ER membrane-Golgi membrane | phosphatidate (1-18:0, 2-18:2) [endoplasmic reticulum membrane] ⇌ phosphatidate (1-18:0, 2-18:2) [Golgi membrane] | several | - | - | -
t_0554: phosphatidate (1-18:0, 2-18:2) transport, ER membrane-mitochondrial membrane | phosphatidate (1-18:0, 2-18:2) [endoplasmic reticulum membrane] ⇌ phosphatidate (1-18:0, 2-18:2) [mitochondrial membrane] | several | - | - | -
t_0093: CDP-diacylglycerol synthase (1-18:0, 2-18:2), mitochondrial membrane | phosphatidate (1-18:0, 2-18:2) + CTP + H+ ⇌ CDP-diacylglycerol (1-18:0, 2-18:2) + diphosphate | mitochondrial membrane | - | Hanpo2_80848 | -
t_0230: phosphatidylglycerolphosphate synthase (1-18:0, 2-18:2), mitochondrial membrane | CDP-diacylglycerol (1-18:0, 2-18:2) + glycerol 3-phosphate → 3-(3-sn-phosphatidyl)-sn-glycerol 1-phosphate (1-18:0, 2-18:2) + H+ + CMP | mitochondrial membrane | - | Hanpo2_49985 | -
t_0560: phosphatidate (1-18:0, 2-18:2) transport, ER membrane-vacuolar membrane | phosphatidate (1-18:0, 2-18:2) [endoplasmic reticulum membrane] ⇌ phosphatidate (1-18:0, 2-18:2) [vacuolar membrane] | several | - | - | -
t_0156: PA phosphatase (1-18:0, 2-18:2), vacuolar membrane | phosphatidate (1-18:0, 2-18:2) + H2O → diglyceride (1-18:0, 2-18:2) + phosphate | vacuolar membrane | - | Hanpo2_103253 | -
t_0524: diglyceride (1-18:0, 2-18:2) transport, ER membrane-vacuolar membrane | diglyceride (1-18:0, 2-18:2) [endoplasmic reticulum membrane] ⇌ diglyceride (1-18:0, 2-18:2) [vacuolar membrane] | several | - | - | -
t_0120: diacylglycerol acyltransferase (1-18:0, 2-18:2, 3-18:1), endoplasmic reticulum membrane | diglyceride (1-18:0, 2-18:2) + oleoyl-CoA → triglyceride (1-18:0, 2-18:2, 3-18:1) + CoA | endoplasmic reticulum membrane | - | Hanpo2_74573 | -
t_0635: TAG (1-18:0, 2-18:2, 3-18:1) transport, ER membrane-lipid particle | triglyceride (1-18:0, 2-18:2, 3-18:1) [endoplasmic reticulum membrane] ⇌ triglyceride (1-18:0, 2-18:2, 3-18:1) [lipid particle] | several | - | - | -
t_0383: TAG lipase (1-18:0, 2-18:2, 3-18:1), lipid particle | triglyceride (1-18:0, 2-18:2, 3-18:1) + H2O → diglyceride (1-18:0, 2-18:2) + H+ + oleate | lipid particle | - | Hanpo2_16477 | -
t_0410: DAG lipase (1-18:0, 2-18:2), lipid particle | diglyceride (1-18:0, 2-18:2) + H2O → linoleate + H+ + 1-monoglyceride (18:0) | lipid particle | - | Hanpo2_41426 | -
t_0506: diglyceride (1-18:0, 2-18:2) transport, ER membrane-lipid particle | diglyceride (1-18:0, 2-18:2) [endoplasmic reticulum membrane] ⇌ diglyceride (1-18:0, 2-18:2) [lipid particle] | several | - | - | -
t_0674: triglyceride (1-18:0, 2-18:2, 3-18:1) [endoplasmic reticulum membrane] SLIME rxn | triglyceride (1-18:0, 2-18:2, 3-18:1) [endoplasmic reticulum membrane] → 0.28044 C18:2 chain [cytoplasm] + 0.88543 triglyceride backbone [cytoplasm] + 0.28448 C18:0 chain [cytoplasm] + 0.28246 C18:1 chain [cytoplasm] | several | - | - | -
t_0121: diacylglycerol acyltransferase (1-18:0, 2-18:2, 3-18:2), endoplasmic reticulum membrane | linoleoyl-CoA + diglyceride (1-18:0, 2-18:2) → triglyceride (1-18:0, 2-18:2, 3-18:2) + CoA | endoplasmic reticulum membrane | - | Hanpo2_74573 | -
t_0636: TAG (1-18:0, 2-18:2, 3-18:2) transport, ER membrane-lipid particle | triglyceride (1-18:0, 2-18:2, 3-18:2) [endoplasmic reticulum membrane] ⇌ triglyceride (1-18:0, 2-18:2, 3-18:2) [lipid particle] | several | - | - | -
t_0384: TAG lipase (1-18:0, 2-18:2, 3-18:2), lipid particle | triglyceride (1-18:0, 2-18:2, 3-18:2) + H2O → linoleate + diglyceride (1-18:0, 2-18:2) + H+ | lipid particle | - | Hanpo2_16477 | -
t_0675: triglyceride (1-18:0, 2-18:2, 3-18:2) [endoplasmic reticulum membrane] SLIME rxn | triglyceride (1-18:0, 2-18:2, 3-18:2) [endoplasmic reticulum membrane] → 0.56088 C18:2 chain [cytoplasm] + 0.88341 triglyceride backbone [cytoplasm] + 0.28448 C18:0 chain [cytoplasm] | several | - | - | -
t_0132: ethanolaminephosphotransferase (1-18:0, 2-18:2), endoplasmic reticulum membrane | diglyceride (1-18:0, 2-18:2) + CDP-ethanolamine → phosphatidylethanolamine (1-18:0, 2-18:2) + H+ + CMP | endoplasmic reticulum membrane | - | Hanpo2_15199 | -
t_0212: PE methyltransferase (1-18:0, 2-18:2), endoplasmic reticulum membrane | phosphatidylethanolamine (1-18:0, 2-18:2) + S-adenosyl-L-methionine → phosphatidyl-N-methylethanolamine (1-18:0, 2-18:2) + H+ + S-adenosyl-L-homocysteine | endoplasmic reticulum membrane | - | Hanpo2_78289 | -
t_0260: phosphatidyl-N-methylethanolamine methyltransferase (1-18:0, 2-18:2), endoplasmic reticulum membrane | phosphatidyl-N-methylethanolamine (1-18:0, 2-18:2) + S-adenosyl-L-methionine → phosphatidyl-N,N-dimethylethanolamine (1-18:0, 2-18:2) + H+ + S-adenosyl-L-homocysteine | endoplasmic reticulum membrane | - | Hanpo2_78289 | -
t_0254: phosphatidyl-N,N-dimethylethanolamine methyltransferase (1-18:0, 2-18:2), endoplasmic reticulum membrane | phosphatidyl-N,N-dimethylethanolamine (1-18:0, 2-18:2) + S-adenosyl-L-methionine → phosphatidylcholine (1-18:0, 2-18:2) + H+ + S-adenosyl-L-homocysteine | endoplasmic reticulum membrane | - | Hanpo2_78289 | -
t_0590: phosphatidylethanolamine (1-18:0, 2-18:2) transport, ER membrane-cell envelope | phosphatidylethanolamine (1-18:0, 2-18:2) [endoplasmic reticulum membrane] ⇌ phosphatidylethanolamine (1-18:0, 2-18:2) [cell envelope] | several | - | - | -
t_0224: PE phospholipase B (1-18:0, 2-18:2), cell envelope | phosphatidylethanolamine (1-18:0, 2-18:2) + H2O → linoleate + H+ + 1-acylglycerophosphoethanolamine (18:0) | cell envelope | - | Hanpo2_15456 | -
t_0653: phosphatidylethanolamine (1-18:0, 2-18:2) [endoplasmic reticulum membrane] SLIME rxn | phosphatidylethanolamine (1-18:0, 2-18:2) [endoplasmic reticulum membrane] → 0.28044 C18:2 chain [cytoplasm] + 0.74403 phosphatidylethanolamine backbone [cytoplasm] + 0.28448 C18:0 chain [cytoplasm] | several | - | - | -
t_0512: diglyceride (1-18:0, 2-18:2) transport, ER membrane-Golgi membrane | diglyceride (1-18:0, 2-18:2) [endoplasmic reticulum membrane] ⇌ diglyceride (1-18:0, 2-18:2) [Golgi membrane] | several | - | - | -
t_0518: diglyceride (1-18:0, 2-18:2) transport, ER membrane-mitochondrial membrane | diglyceride (1-18:0, 2-18:2) [endoplasmic reticulum membrane] ⇌ diglyceride (1-18:0, 2-18:2) [mitochondrial membrane] | several | - | - | -
t_0530: diglyceride (1-18:0, 2-18:2) transport, ER membrane-nucleus | diglyceride (1-18:0, 2-18:2) [endoplasmic reticulum membrane] ⇌ diglyceride (1-18:0, 2-18:2) [nucleus] | several | - | - | -
t_0536: diglyceride (1-18:0, 2-18:2) transport, ER membrane-cytoplasm | diglyceride (1-18:0, 2-18:2) [endoplasmic reticulum membrane] ⇌ diglyceride (1-18:0, 2-18:2) [cytoplasm] | several | - | - | -
t_0077: 1-acyl-sn-glycerol-3-phosphate acyltransferase (1-18:1, 2-18:2), endoplasmic reticulum membrane | linoleoyl-CoA + 1-acyl-sn-glycerol 3-phosphate (18:1) → phosphatidate (1-18:1, 2-18:2) + CoA | endoplasmic reticulum membrane | - | Hanpo2_16181 | -
t_0089: CDP-diacylglycerol synthase (1-18:1, 2-18:2), endoplasmic reticulum membrane | phosphatidate (1-18:1, 2-18:2) + H+ + CTP ⇌ CDP-diacylglycerol (1-18:1, 2-18:2) + diphosphate | endoplasmic reticulum membrane | - | Hanpo2_80848 | -
t_0152: PA phosphatase (1-18:1, 2-18:2), endoplasmic reticulum membrane | phosphatidate (1-18:1, 2-18:2) + H2O → diglyceride (1-18:1, 2-18:2) + phosphate | endoplasmic reticulum membrane | - | Hanpo2_90368 | -
t_0101: cholinephosphotransferase (1-18:1, 2-18:2), endoplasmic reticulum membrane | diglyceride (1-18:1, 2-18:2) + CDP-choline → phosphatidylcholine (1-18:1, 2-18:2) + H+ + CMP | endoplasmic reticulum membrane | - | Hanpo2_15199 | -
t_0180: PC phospholipase B (1-18:1, 2-18:2), endoplasmic reticulum membrane | phosphatidylcholine (1-18:1, 2-18:2) + H2O → linoleate + H+ + 1-acylglycerophosphocholine (18:1) | endoplasmic reticulum membrane | - | Hanpo2_102080 | -
t_0574: phosphatidylcholine (1-18:1, 2-18:2) transport, ER membrane-cell envelope | phosphatidylcholine (1-18:1, 2-18:2) [endoplasmic reticulum membrane] ⇌ phosphatidylcholine (1-18:1, 2-18:2) [cell envelope] | several | - | - | -
t_0186: PC phospholipase B (1-18:1, 2-18:2), cell envelope | phosphatidylcholine (1-18:1, 2-18:2) + H2O → linoleate + H+ + 1-acylglycerophosphocholine (18:1) | cell envelope | - | Hanpo2_15456 | -
r_3045: LPC phospholipase B (18:1), cell envelope | H2O + 1-acylglycerophosphocholine (18:1) → H+ + sn-glycero-3-phosphocholine + oleate | cell envelope | - | Hanpo2_15456 | -